Kinetic measurements of one enzymatic reaction
Rhodococcus erythropolis: NDMA-dependent alcohol dehydrogenase (EC 1.1.99.36), P81747. Source: Nicotinoprotein (NADH-containing) alcohol dehydrogenase from Rhodococcus erythropolis DSM 1069: an efficient catalyst for coenzyme-independent oxidation of a broad spectrum of alcohols and the interconversion of alcohols and aldehydes (PMID 10784035).
  - forward direction; rate law Allosteric feedback inhibition; pH 7, 20 °C; concentration(Veratryl alcohol) 0.001 M, Km(Hydroxyacetone) 0.038 M, Vmax/Km(Hydroxyacetone) 0.06667 s^-1 g^-1, Vmax 2.5e-06 mol s^-1 g^-1

Reaction: Hydroxyacetone + Veratryl alcohol <-> 1,2-Propanediol + Veratraldehyde (SABIO-RK)